nonachlor
Homo sapiens, Comparative Toxicogenomics Database, MeSH C001870

Nonachlor results in decreased expression of mRNA:
- MIR106B, MIR130A, MIR140, MIR141, MIR15A, MIR185, MIR186, MIR18A, MIR19A, MIR20A, MIR22, MIR222, MIR27A, MIR28, MIR29C, MIR93 (PMID 27616325)

Nonachlor results in increased expression of mRNA:
- MIR125A, MIR155, MIR21, MIR23A, MIR25, MIR26B, MIR320A (PMID 27616325)

Nonachlor binds to protein:
- ESR1, PGR (PMID 14579009)
- EGFR (PMID 29329451)

Nonachlor results in increased expression of protein:
- CYP2B6, CYP3A4 (PMID 15548381)

Nonachlor results in increased activity of protein:
- NR1I2 (PMID 15548381)
- NR1I3 (PMID 28927721)

Interactions in context:
- nonachlor inhibits the reaction [MIR141 mRNA results in decreased expression of CDH5 mRNA] (PMID 27616325)
- nonachlor inhibits the reaction [MIR141 mRNA results in decreased expression of CDH5 protein] (PMID 27616325)
- [3,4,5,3',4'-pentachlorobiphenyl co-treated with 2,4,5,2',4',5'-hexachlorobiphenyl co-treated with Atrazine co-treated with Niclosamide co-treated with nonachlor co-treated with bisphenol S] inhibits the reaction [EGF protein binds to EGFR protein] (PMID 38185387)
- [3,4,5,3',4'-pentachlorobiphenyl co-treated with 2,4,5,2',4',5'-hexachlorobiphenyl co-treated with Atrazine co-treated with Niclosamide co-treated with nonachlor co-treated with bisphenol S] inhibits the reaction [EGF protein results in increased phosphorylation of EGFR protein] (PMID 38185387)
- nonachlor inhibits the reaction [EGF protein binds to EGFR protein] (PMID 29329451, 38185387)
- nonachlor inhibits the reaction [EGF protein results in increased phosphorylation of EGFR protein] (PMID 29329451)
- nonachlor inhibits the reaction [EGF protein results in increased phosphorylation of MAPK1 protein] (PMID 29329451)
- nonachlor inhibits the reaction [EGF protein results in increased phosphorylation of MAPK3 protein] (PMID 29329451)
- nonachlor binds to and results in increased activity of ESR1 protein (PMID 16626760)
- nonachlor inhibits the reaction [Estradiol binds to ESR1 protein] (PMID 14579009)
- nonachlor binds to and results in increased activity of ESR2 protein (PMID 16626760)
- MIR141 mRNA results in increased susceptibility to nonachlor (PMID 27616325)
- nonachlor binds to and results in increased activity of NR1I2 protein (PMID 16054614)
- nonachlor inhibits the reaction [Progesterone binds to PGR protein] (PMID 14579009)
- [nonachlor affects the methylation of SH3PXD2B gene] which affects the expression of SH3PXD2B mRNA (PMID 32653021, 32653021)
- [nonachlor affects the methylation of THNSL1 gene] which affects the expression of THNSL1 mRNA (PMID 32653021, 32653021)

Effects on cell and tissue processes:
- [3,4,5,3',4'-pentachlorobiphenyl co-treated with 2,4,5,2',4',5'-hexachlorobiphenyl co-treated with Atrazine co-treated with Niclosamide co-treated with nonachlor co-treated with bisphenol S] inhibits the reaction [EGF protein results in increased cell chemotaxis], in Embryo, Mammalian, Trophoblasts, Cell Line, Transformed (PMID 38185387)
- [3,4,5,3',4'-pentachlorobiphenyl co-treated with 2,4,5,2',4',5'-hexachlorobiphenyl co-treated with Atrazine co-treated with Niclosamide co-treated with nonachlor co-treated with bisphenol S] results in decreased cell chemotaxis, in Embryo, Mammalian, Trophoblasts, Cell Line, Transformed (PMID 38185387)
- nonachlor inhibits the reaction [MIR141 mRNA results in decreased cell migration], in Skin, Cell Line, Tumor (PMID 27616325)
- [3,4,5,3',4'-pentachlorobiphenyl co-treated with 2,4,5,2',4',5'-hexachlorobiphenyl co-treated with Atrazine co-treated with Niclosamide co-treated with nonachlor co-treated with bisphenol S] affects cell population proliferation, in Embryo, Mammalian, Trophoblasts, Cell Line, Transformed (PMID 38185387)
- EGF protein affects the reaction [[3,4,5,3',4'-pentachlorobiphenyl co-treated with 2,4,5,2',4',5'-hexachlorobiphenyl co-treated with Atrazine co-treated with Niclosamide co-treated with nonachlor co-treated with bisphenol S] affects cell population proliferation], in Embryo, Mammalian, Trophoblasts, Cell Line, Transformed (PMID 38185387)
- nonachlor inhibits the reaction [MIR141 mRNA results in decreased cell population proliferation], in Skin, Cell Line, Tumor (PMID 27616325)
- nonachlor results in decreased DNA methylation, in Blood (PMID 20064773)
- [[Environmental Pollutants results in increased abundance of Pesticides] which results in increased abundance of nonachlor] which affects DNA methylation involved in embryo development, in Placenta (PMID 32653021)
- nonachlor inhibits the reaction [EGF protein results in increased epidermal growth factor receptor signaling pathway], in Cell Line, Tumor (PMID 29329451)
- nonachlor affects hypermethylation of CpG island, in Leukocytes (PMID 25585924)
- nonachlor affects insulin secretion, in Insulin-Secreting Cells (PMID 27266903)
- nonachlor results in increased negative regulation of mitotic cell cycle, in Skin, Cell Line, Tumor (PMID 27616325)
- [[Persistent Organic Pollutants results in increased abundance of Pesticides] which results in increased abundance of nonachlor] which results in increased negative regulation of ovarian follicle development, in Ovarian Follicle (PMID 33945905)
- nonachlor inhibits the reaction [EGF protein results in increased positive regulation of ERK1 and ERK2 cascade], in Cell Line, Tumor (PMID 29329451)
- nonachlor inhibits the reaction [EGF protein results in increased receptor-mediated endocytosis], in Cell Line, Tumor (PMID 29329451)
- [nonachlor results in decreased thyroid hormone generation] which results in decreased abundance of Thyroxine, in Serum (PMID 27219111)
- [nonachlor results in decreased thyroid hormone generation] which results in decreased abundance of Triiodothyronine, in Serum (PMID 27219111)
- nonachlor affects thyroid hormone metabolic process, in Blood (PMID 16079076)
- [nonachlor results in increased thyroid-stimulating hormone secretion] which results in increased secretion of TSHB protein, in Serum (PMID 27219111)
- nonachlor affects triglyceride metabolic process, in Serum (PMID 22421054)
- nonachlor inhibits the reaction [LY 290042 results in decreased vasculogenesis], in Skin, Cell Line, Tumor (PMID 27616325)
- nonachlor inhibits the reaction [MIR141 mRNA results in decreased vasculogenesis], in Skin, Cell Line, Tumor (PMID 27616325)
- nonachlor inhibits the reaction [U 0126 results in decreased vasculogenesis], in Skin, Cell Line, Tumor (PMID 27616325)
